mrfA regulon
Dictyostelium discoideum, Gene Ontology annotations (dictyBase)

Regulator gene: DDB_G0284183, NDT80/PhoG-like protein

Activated targets (1):
- ecmA (Q54YG2), extracellular matrix protein ST430: target of positive regulation of DNA-templated transcription, mutant phenotype, PMID 22811266
